circ-Pank1 promotes dopaminergic neuron neurodegeneration through modulating miR-7a-5p/Alpha-syn pathway in Parkinson’s disease
circ-Pank1 promotes dopaminergic neuron neurodegeneration through modulating miR-7a-5p/α-syn pathway in Parkinson’s disease. Qing Liu, et al. Cell Death Dis. 2022 May;13(5):477. PMC9120029, F7

Schematic diagram, circ-Pank1 acts as a competitive endogenous RNA (ceRNA) and regulates the expression of α-syn by adsorbing miR-7a-5p to affect the damage of dopaminergic neurons.

Automatic matches of the figure's words to Homo sapiens gene names (unchecked): SMC3
